Pseudouridine (cpd01405) in ModelSEED biochemistry

formula C9H12N2O6, charge 0, mass 244.0; SMILES O=c1[nH]cc([C@@H]2O[C@H](CO)[C@@H](O)[C@H]2O)c(=O)[nH]1; InChIKey PTJWIQPHWPFNBW-GBNDHIKLSA-N

Synonyms: (1S)-1,4-anhydro-1-(2,4-dioxo-1,2,3,4-tetrahydropyrimidin-5-yl)-D-ribitol; 5-(beta-D-ribofuranosyl)pyrimidine-2,4(1H,3H)-dione; 5-(beta-D-ribofuranosyl)uracil; Psi-uridine; beta-Pseudouridine; p

KEGG C02067; MetaCyc CPD-497; ChEBI 17802

Formed in:
- H2O + Pseudouridine 5'-phosphate => Phosphate + Pseudouridine (rxn41788, EC 3.1.3.96)
- H+ [outside] + Pseudouridine [outside] <=> H+ [inside] + Pseudouridine [inside] (rxn44358)
Consumed in:
- ATP + Pseudouridine <=> ADP + H+ + Pseudouridine 5'-phosphate (rxn02375, EC 2.7.1.83)